Fructose Intolerance, Hereditary
Source: PathBank, through Pathway Commons. Organism: Homo sapiens.
These relations were computed from reaction records, so a cited paper may support only one of the underlying steps.

Network:
- AKR1B1 catalyses a step that precedes the step catalysed by ALDOA; SORD [PMID 1420136, 2112546, 2691249, 6870831, 8281941, 9823300 and 10 more].
- ALDOA catalyses a step that precedes the step catalysed by AKR1B1; ALDOB [PMID 2469152, 2649152]; FBP1 [PMID 2649152, 8387495]; TPI1 [PMID 999838, 2649152, 3355497, 6434534, 6696436, 7717389 and 2 more].
- ALDOB catalyses a step that precedes the step catalysed by ALDOA [PMID 2649152]; FBP1 [PMID 2469152, 8387495]; TPI1 [PMID 999838, 2469152, 2649152, 3355497, 6434534, 6696436 and 3 more].
- FBP1 catalyses a step that precedes the step catalysed by MPI [PMID 3080572, 8307007, 8387495, 9382095, 9525984, 9585601 and 4 more]; PFKL.
- FCSK catalyses a step that precedes the step catalysed by FPGT [PMID 12056818, 16086588].
- FPGT catalyses a step that precedes the step catalysed by GFUS.
- GFUS catalyses a step that precedes the step catalysed by FPGT.
- GMDS catalyses a step that precedes the step catalysed by GFUS [PMID 8910301, 9525924, 9603974, 23774504, 23922970].
- GMPPB catalyses a step that precedes the step catalysed by GMDS [PMID 5946626, 9525924, 9603974, 11082198, 23922970].
- KHK catalyses a step that precedes the step catalysed by ALDOA [PMID 2649152, 2996495].
- MPI catalyses a step that precedes the step catalysed by PFKL [PMID 22923583]; PMM1 [PMID 8307007, 9070917, 9119384, 9140401, 10980531].
- PFKFB1 catalyses a step that precedes the step catalysed by MPI [PMID 3080572, 7574501, 8119488, 8307007, 9525984, 9585601 and 11 more]; PFKL [PMID 2960695, 6444721, 6451249, 7574501, 7825568, 8117307 and 10 more].
- PFKL catalyses a step that precedes the step catalysed by ALDOA [PMID 2649152, 2960695, 3355497, 6444721, 6451249, 6696436 and 4 more]; ALDOB [PMID 340460, 2115809, 2469152, 2923620, 2960695, 2996495 and 20 more]; FBP1.
- PHPT1 catalyses a step that precedes the step catalysed by KHK, SORD.
- PMM1 catalyses a step that precedes the step catalysed by GMPPB [PMID 5946626, 9070917, 9119384, 9140401, 11082198]; MPI.
- SORD catalyses a step that precedes the step catalysed by AKR1B1; KHK [PMID 14965227].
- TPI1 catalyses a step that precedes the step catalysed by ALDOA [PMID 999838, 2649152]; ALDOB [PMID 999838, 2469152].
- beta-D-fructofuranose 2-phosphate is consumed under control of PHPT1.
- water is consumed under control of FBP1.
- ATP is consumed under control of HK1, PFKL.
- GDP-alpha-D-mannose is consumed under control of GMDS.
- keto-D-fructose 6-phosphate is consumed under control of MPI, PFKL.
- Each of dihydroxyacetone phosphate, glyceraldehyde 3-phosphate is consumed under control of ALDOA, ALDOB, TPI1.
- keto-D-fructose 1,6-bisphosphate is consumed under control of ALDOA, FBP1; ALDOB [PMID 6765112, 12626877].
- GDP-4-dehydro-6-deoxy-alpha-D-mannose is consumed under control of GFUS [PMID 8910301, 23774504].
- GDP-L-fucose is consumed under control of FPGT, GFUS.
- D-glucitol is consumed under control of AKR1B1; SORD [PMID 2691249, 6870831, 12962626, 14401391, 14965227, 32367058].
- alpha-D-glucose is consumed under control of AKR1B1 [PMID 1420136, 2112546, 8281941, 14401390, 15272156, 18220710].
- L-fucopyranose is consumed under control of FCSK.
- L-fucopyranose 1-phosphate is consumed under control of FPGT.
- beta-D-fructofuranose 2,6-bisphosphate is consumed under control of PFKFB1 [PMID 7574501, 8119488, 10329961, 11029283, 11034341, 11486029 and 3 more].
- beta-D-fructofuranose is consumed under control of HK1, SORD; KHK [PMID 2996495, 7833921, 12941785, 16266770, 19237742, 20841500 and 1 more].
- D-mannose 1-phosphate is consumed under control of GMPPB, PMM1.
- D-mannopyranose is consumed under control of HK1.
- beta-D-mannose 6-phosphate is consumed under control of MPI, PMM1.
- Each of glyceraldehyde, Fructose 1-phosphate is consumed under control of ALDOA.
- beta-D-fructofuranose 2-phosphate is used to produce beta-D-fructofuranose.
- water is used to produce keto-D-fructose 6-phosphate, phosphate(3-).
- ATP is used to produce ADP, keto-D-fructose 1,6-bisphosphate, keto-D-fructose 6-phosphate.
- GDP-alpha-D-mannose is used to produce GDP-4-dehydro-6-deoxy-alpha-D-mannose.
- keto-D-fructose 6-phosphate is used to produce ADP, beta-D-mannose 6-phosphate, keto-D-fructose 1,6-bisphosphate.
- dihydroxyacetone phosphate is used to produce Fructose 1-phosphate, glyceraldehyde 3-phosphate, keto-D-fructose 1,6-bisphosphate.
- keto-D-fructose 1,6-bisphosphate is used to produce dihydroxyacetone phosphate, glyceraldehyde 3-phosphate, keto-D-fructose 6-phosphate, phosphate(3-).
- Each of GDP-4-dehydro-6-deoxy-alpha-D-mannose, L-fucopyranose 1-phosphate is used to produce GDP-L-fucose.
- GDP-L-fucose is used to produce GDP-4-dehydro-6-deoxy-alpha-D-mannose, L-fucopyranose 1-phosphate.
- glyceraldehyde 3-phosphate is used to produce dihydroxyacetone phosphate, keto-D-fructose 1,6-bisphosphate.
- D-glucitol is used to produce alpha-D-glucose, beta-D-fructofuranose.
- alpha-D-glucose is used to produce D-glucitol [PMID 1420136, 2112546, 8281941, 14401390, 15272156, 18220710].
- L-fucopyranose is used to produce L-fucopyranose 1-phosphate.
- beta-D-fructofuranose 2,6-bisphosphate is used to produce keto-D-fructose 6-phosphate.
- beta-D-fructofuranose is used to produce ADP, D-glucitol, Fructose 1-phosphate, keto-D-fructose 6-phosphate.
- D-mannose 1-phosphate is used to produce GDP-alpha-D-mannose, beta-D-mannose 6-phosphate.
- D-mannopyranose is used to produce beta-D-mannose 6-phosphate.
- beta-D-mannose 6-phosphate is used to produce D-mannose 1-phosphate, keto-D-fructose 6-phosphate.
- glyceraldehyde is used to produce Fructose 1-phosphate.
- Fructose 1-phosphate is used to produce dihydroxyacetone phosphate, glyceraldehyde.
- AKR1B1 controls production of D-glucitol [PMID 1420136, 2112546, 8281941, 9823300, 12071861, 14401390 and 4 more]; alpha-D-glucose.
- ALDOA controls production of Fructose 1-phosphate, dihydroxyacetone phosphate, glyceraldehyde, glyceraldehyde 3-phosphate, keto-D-fructose 1,6-bisphosphate.
- ALDOB controls production of dihydroxyacetone phosphate, glyceraldehyde 3-phosphate; keto-D-fructose 1,6-bisphosphate [PMID 6765112, 12626877].
- FBP1 controls production of keto-D-fructose 6-phosphate, phosphate(3-).
- FCSK controls production of L-fucopyranose 1-phosphate.
- FPGT controls production of GDP-L-fucose [PMID 16086588]; L-fucopyranose 1-phosphate.
- GFUS controls production of GDP-4-dehydro-6-deoxy-alpha-D-mannose; GDP-L-fucose [PMID 8910301, 23774504].
- GMDS controls production of GDP-4-dehydro-6-deoxy-alpha-D-mannose [PMID 9525924, 9603974, 23922970].
- GMPPB controls production of GDP-alpha-D-mannose.
- HK1 controls production of ADP, beta-D-mannose 6-phosphate, keto-D-fructose 6-phosphate.
- KHK controls production of Fructose 1-phosphate.
- MPI controls production of beta-D-mannose 6-phosphate, keto-D-fructose 6-phosphate.
- PFKFB1 controls production of keto-D-fructose 6-phosphate.
- PFKL controls production of ADP, keto-D-fructose 1,6-bisphosphate.
- PHPT1 controls production of beta-D-fructofuranose.
- PMM1 controls production of D-mannose 1-phosphate, beta-D-mannose 6-phosphate.
- SORD controls production of D-glucitol [PMID 32367058]; beta-D-fructofuranose.
- TPI1 controls production of dihydroxyacetone phosphate, glyceraldehyde 3-phosphate.
- water reacts with keto-D-fructose 1,6-bisphosphate.
- ATP reacts with beta-D-fructofuranose, keto-D-fructose 6-phosphate.
- dihydroxyacetone phosphate reacts with glyceraldehyde, glyceraldehyde 3-phosphate.
- GDP-L-fucose reacts with diphosphate(4-).

Genes (18): AKR1B1, ALDOA, ALDOB, FBP1, FCSK, FPGT, GFUS, GMDS, GMPPB, HK1, KHK, MPI, PFKFB1, PFKL, PHPT1, PMM1, SORD, TPI1
Small molecules (24): ADP; ATP; D-glucitol; D-mannopyranose; D-mannose 1-phosphate; Fructose 1-phosphate; GDP-4-dehydro-6-deoxy-alpha-D-mannose; GDP-L-fucose; GDP-alpha-D-mannose; L-fucopyranose; L-fucopyranose 1-phosphate; alpha-D-glucose; beta-D-fructofuranose; beta-D-fructofuranose 2,6-bisphosphate; beta-D-fructofuranose 2-phosphate; beta-D-mannose 6-phosphate; dihydroxyacetone phosphate; diphosphate(4-); glyceraldehyde; glyceraldehyde 3-phosphate; keto-D-fructose 1,6-bisphosphate; keto-D-fructose 6-phosphate; phosphate(3-); water